Reaction: an N-acylsphingosine (MNXM1105909) + 2 a reduced b-type cytochrome (MNXM726611) + O2 (MNXM735438) = a (4E,8E)-4-sphinga-4,8-dienine ceramide (MNXM146246) + 2 an oxidized b-type cytochrome (MNXM726594) + 2 H2O (WATER)
Not balanced or not checked.
Compounds:
- an N-acylsphingosine (MNXM1105909; metacycM:N-Acylsphingosine), C19H36NO3*, charge 0, SMILES [*]C(=O)N[C@@H](CO)[C@H](O)/C=C/CCCCCCCCCCCCC
- a reduced b-type cytochrome (MNXM726611; metacycM:Cytochromes-B-Reduced), C34H30FeN4O4*, charge -2, SMILES [*][Fe-2]123N4C5=CC6=[N+]1C(=CC1=C(C=C)C(C)=C(C=C7C(C)=C(CCC(=O)[O-])C(=[N+]72)C=C4C(CCC(=O)[O-])=C5C)N13)C(C)=C6C=C
- O2 (MNXM735438; chebi:15379), O2, charge 0, SMILES O=O
- a (4E,8E)-4-sphinga-4,8-dienine ceramide (MNXM146246; chebi:85953), C19H34NO3*, charge 0, SMILES [*]C(=O)N[C@@H](CO)[C@H](O)/C=C/CC/C=C/CCCCCCCCC
- an oxidized b-type cytochrome (MNXM726594; metacycM:Cytochromes-B-Oxidized), C34H30FeN4O4*, charge -1, SMILES [*][Fe-]123N4C5=CC6=[N+]1C(=CC1=C(C=C)C(C)=C(C=C7C(C)=C(CCC(=O)[O-])C(=[N+]72)C=C4C(CCC(=O)[O-])=C5C)N13)C(C)=C6C=C
- H2O (WATER; mnx:WATER), H2O, charge 0, SMILES [H]O[H]

The same reaction in each source database:
- MetaCyc: an N-acylsphingosine + dioxygen + 2 a ferrocytochrome b5 + 2 H+ => a (4E,8E)-sphinga-4,8-dienine ceramide + 2 a ferricytochrome b5 + 2 H2O

Names: sphingolipid 8-(E)-desaturase
EC numbers: 1.14.19.18 (sphingolipid 8-(E)-desaturase)
Source identifiers: MetaCyc RXN-16374
MetaNetX MNXR120038
